Cytochrome b (UniProt Q954T9, BMDBP01480)

Organism: Bos taurus
Type: enzyme
General function: Energy production and conversion

Associated metabolites
Heme